A compound

Properties
- Formula: C15H16O3
- Exact mass: 244.1099
- Mol weight: 244.28

Classification
- Lipids > PK  Polyketides > PK13 Aromatic polyketides > PK1309 Diphenyl ethers, biphenyls, dibenzyls and stilbenes
- Phytochemical compounds > Shikimate / acetate-malonate pathway derived compounds > Stilbenoids > Bibenzyls

Name of this compound: Batatasin IV
KEGG compound C10247
Also called: 3-[2-(2-Hydroxyphenyl)ethyl]-5-methoxyphenol

Cross-references
- CAS: 60347-67-3
- PubChem: 12433
- ChEBI: 2997
- LIPIDMAPS: LMPK13090032
- KNApSAcK: C00002871
- PDB-CCD: 8KW[PDBj]
- J-GLOBAL: J17.991D
